Reaction: 1,2-Diacyl-sn-glycerol(16:0/18:0) + ATP = 1-hexadecanoyl-2-octadecanoyl-sn-glycerol-3-phosphate + ADP
Not balanced or not checked.

The same reaction in each source database:
- BiGG: ADP C10H12N5O10P2 + H+ + 1-hexadecanoyl-2-octadecanoyl-sn-glycerol-3-phosphate = ATP C10H12N5O13P3 + 1,2-Diacyl-sn-glycerol(16:0/18:0)

Names: Diacylglycerol kinase(16:0/18:0)

Source identifiers: BiGG DAGK_PALM_STC_c
MetaNetX MNXR155650
